waaA, 3-deoxy-D-manno-octulosonic-acid transferase (KDO transferase) (Escherichia coli K-12)

Lipid-related gene in the LIPID MAPS Proteome Database (LMP007590). Gene ID 93778346. UniProt P0AC75.

Synonyms: ECK3623; JW3608; kdtA
Summary: WaaA adds 2 Kdo residues to lipid IVA. waaA is an essential gene. [More information is available at EcoGene: EG10520]. The lipopolysaccharide of Escherichia coli K-12 consists of two major components: the hydrophobic lipid A moiety inserted into the outer membrane and the phosphorylated core oligosaccharide . [More information is available at EcoCyc: EG10520].
KEGG pathways: Lipopolysaccharide biosynthesis; Lipopolysaccharide biosynthesis, KDO2-lipid A; Metabolic pathways
BioCyc pathways: KDO transfer to lipid IVA I; superpathway of (KDO)2-lipid A biosynthesis; superpathway of lipopolysaccharide biosynthesis
GO function: transferase activity (IDA)
GO process: Kdo2-lipid A biosynthetic process (IEA); lipid A biosynthetic process (IMP); lipopolysaccharide core region biosynthetic process (IEA)
GO component: integral component of membrane (IEA); membrane (IDA); plasma membrane (IDA)
Domains: 3-deoxy-D-manno-octulosonic-acid transferase, N-terminal; Glycosyl transferase, family 1